Cholera Toxin
organism not stated, Comparative Toxicogenomics Database, MeSH D002772

Interactions in context:
- Cholera Toxin inhibits the reaction [AVP protein results in decreased uptake of Barium] (PMID 16913857)
- Cholera Toxin promotes the reaction [GNAS protein modified form binds to Guanosine Triphosphate] (PMID 17136323)
- Cholera Toxin results in increased activity of and results in increased ADP-ribosylation of GNAS protein (PMID 17136323)
- Aluminum promotes the reaction [Cholera Toxin promotes the reaction [PTH protein results in increased chemical synthesis of Cyclic AMP]] (PMID 9626627)
- Cholera Toxin promotes the reaction [PTH protein results in increased chemical synthesis of Cyclic AMP] (PMID 9626627)
